Organism: Gibberella moniliformis (strain M3125 / FGSC 7600) (Maize ear and stalk rot fungus) (Fusarium verticillioides)

Member: Reducing polyketide synthase FUB1, gene FUB1, UniProt W7MT31, EC 2.3.1.-
  Function: Reducing polyketide synthase; part of the gene cluster that mediates the biosynthesis of fusaric acid, a mycotoxin with low to moderate toxicity to animals and humans, but with high phytotoxic properties (PubMed:22652150, PubMed:25372119). FUB1 generates the triketide trans-2-hexenoic acid from 3 malonyl-CoA units which is further released by the hydrolase FUB4 (By similarity). L-aspartate is suggested as fusaric acid amino acid precursor that is activated and further processed to O-acetyl-L-homoserine (OAH) by cluster enzymes aspartate kinase FUB3 and homoserine O-acetyltransferase FUB5, as well as enzymes of the primary metabolism. On the other hand, the polyketide synthase (PKS) FUB1 generates the triketide trans-2-hexenoic acid which is released by the hydrolase FUB4 and reduced by FUB8 to yield trans-2-hexenal. FUB6 acts as a strict ene-reductase that catalyzes ene-reduction of trans-2-hexenal to n-hexanal using NADPH but not NADH. FUB7 then acts as a PLP-dependent enzyme catalyzing C-C bond formation to convert n-hexanal into tetrahydrofusaric acid in the presence of O-acetyl-L-homoserine (OAH) produced by FUB5. The product of FUB7 is epimerized at C-5, presumably through facile tautomerization between the imine tautomer and the enamine tautomer. Finally, FUB9 is an FMN-dependent oxidase catalyzing dehydrogenative aromatization of the enamine tautomer of tetrahydrofusaric acid to yield fusaric acid (By similarity).
  Evidence for the pathway: experimental (PMID:22652150, PMID:25372119)
Member: Fusaric acid biosynthesis protein 2, gene FUB2, UniProt W7N2B2
  Function: Part of the gene cluster that mediates the biosynthesis of fusaric acid, a mycotoxin with low to moderate toxicity to animals and humans, but with high phytotoxic properties (PubMed:22652150, PubMed:25372119). The precise role of FUB2 in the fusaric acid biosynthetic pathway remains unclear (By similarity). L-aspartate is suggested as fusaric acid amino acid precursor that is activated and further processed to O-acetyl-L-homoserine (OAH) by cluster enzymes aspartate kinase FUB3 and homoserine O-acetyltransferase FUB5, as well as enzymes of the primary metabolism. On the other hand, the polyketide synthase (PKS) FUB1 generates the triketide trans-2-hexenoic acid which is released by the hydrolase FUB4 and reduced by FUB8 to yield trans-2-hexenal. FUB6 acts as a strict ene-reductase that catalyzes ene-reduction of trans-2-hexenal to n-hexanal using NADPH but not NADH. FUB7 then acts as a PLP-dependent enzyme catalyzing C-C bond formation to convert n-hexanal into tetrahydrofusaric acid in the presence of O-acetyl-L-homoserine (OAH) produced by FUB5. The product of FUB7 is epimerized at C-5, presumably through facile tautomerization between the imine tautomer and the enamine tautomer. Finally, FUB9 is an FMN-dependent oxidase catalyzing dehydrogenative aromatization of the enamine tautomer of tetrahydrofusaric acid to yield fusaric acid (By similarity).
  Evidence for the pathway: experimental (PMID:22652150, PMID:25372119)
Member: Aspartate kinase FUB3, gene FUB3, UniProt W7MS01, EC 2.7.2.4
  L-aspartate + ATP = 4-phospho-L-aspartate + ADP [RHEA:23776] PMID:22652150
  Evidence for the pathway: experimental (PMID:22652150, PMID:25372119)
Member: Hydrolase FUB4, gene FUB4, UniProt W7MT28, EC 3.1.-.-
  Function: Hydrolase; part of the gene cluster that mediates the biosynthesis of fusaric acid, a mycotoxin with low to moderate toxicity to animals and humans, but with high phytotoxic properties (PubMed:22652150, PubMed:25372119). FUB4 releases the triketide trans-2-hexenoic acid from the polyketide synthase FUB1 (By similarity). L-aspartate is suggested as fusaric acid amino acid precursor that is activated and further processed to O-acetyl-L-homoserine (OAH) by cluster enzymes aspartate kinase FUB3 and homoserine O-acetyltransferase FUB5, as well as enzymes of the primary metabolism. On the other hand, the polyketide synthase (PKS) FUB1 generates the triketide trans-2-hexenoic acid which is released by the hydrolase FUB4 and reduced by FUB8 to yield trans-2-hexenal. FUB6 acts as a strict ene-reductase that catalyzes ene-reduction of trans-2-hexenal to n-hexanal using NADPH but not NADH. FUB7 then acts as a PLP-dependent enzyme catalyzing C-C bond formation to convert n-hexanal into tetrahydrofusaric acid in the presence of O-acetyl-L-homoserine (OAH) produced by FUB5. The product of FUB7 is epimerized at C-5, presumably through facile tautomerization between the imine tautomer and the enamine tautomer. Finally, FUB9 is an FMN-dependent oxidase catalyzing dehydrogenative aromatization of the enamine tautomer of tetrahydrofusaric acid to yield fusaric acid (By similarity).
  Evidence for the pathway: experimental (PMID:22652150, PMID:25372119)
Member: Homoserine O-acetyltransferase FUB5, gene FUB5, UniProt W7N293, EC 2.3.1.31
  L-homoserine + acetyl-CoA = O-acetyl-L-homoserine + CoA [RHEA:13701] PMID:25372119
  Function: Homoserine O-acetyltransferase; part of the gene cluster that mediates the biosynthesis of fusaric acid, a mycotoxin with low to moderate toxicity to animals and humans, but with high phytotoxic properties (PubMed:22652150, PubMed:25372119). FUB3 and FUB5 are probably involved in the formation of the intermediate O-acetyl-L-homoserine (OAH) from L-aspartate (By similarity). L-aspartate is suggested as fusaric acid amino acid precursor that is activated and further processed to O-acetyl-L-homoserine (OAH) by cluster enzymes aspartate kinase FUB3 and homoserine O-acetyltransferase FUB5, as well as enzymes of the primary metabolism. On the other hand, the polyketide synthase (PKS) FUB1 generates the triketide trans-2-hexenoic acid which is released by the hydrolase FUB4 and reduced by FUB8 to yield trans-2-hexenal. FUB6 acts as a strict ene-reductase that catalyzes ene-reduction of trans-2-hexenal to n-hexanal using NADPH but not NADH. FUB7 then acts as a PLP-dependent enzyme catalyzing C-C bond formation to convert n-hexanal into tetrahydrofusaric acid in the presence of O-acetyl-L-homoserine (OAH) produced by FUB5. The product of FUB7 is epimerized at C-5, presumably through facile tautomerization between the imine tautomer and the enamine tautomer. Finally, FUB9 is an FMN-dependent oxidase catalyzing dehydrogenative aromatization of the enamine tautomer of tetrahydrofusaric acid to yield fusaric acid (By similarity).
  Evidence for the pathway: experimental (PMID:22652150, PMID:25372119)
Member: Ene-reductase FUB6, gene FUB6, UniProt W7NCN7, EC 1.-.-.-
  Function: Dehydrogenase; part of the gene cluster that mediates the biosynthesis of fusaric acid, a mycotoxin with low to moderate toxicity to animals and humans, but with high phytotoxic properties (PubMed:25372119). Within the pathway, FUB6 acts as a strict ene-reductase that catalyzes ene-reduction of trans-2-hexenal to n-hexanal using NADPH but not NADH. Does not possess any aldehyde reductase activity and does not form n-hexanol nor trans-2-hexenol. Other alpha/beta-unsaturated aldehydes, such as crotonaldehyde and cinnamaldehyde, are also substrates for FUB6, but the catalytic efficiencies are more than 10-fold lower than that for trans-2-hexenal. Can only reduce activated C=C double bonds, as the trans-2-hexenol and trans-2-hexenoic acid are not substrates for FUB6 (By similarity). L-aspartate is suggested as fusaric acid amino acid precursor that is activated and further processed to O-acetyl-L-homoserine (OAH) by cluster enzymes aspartate kinase FUB3 and homoserine O-acetyltransferase FUB5, as well as enzymes of the primary metabolism. On the other hand, the polyketide synthase (PKS) FUB1 generates the triketide trans-2-hexenoic acid which is released by the hydrolase FUB4 and reduced by FUB8 to yield trans-2-hexenal. FUB6 acts as a strict ene-reductase that catalyzes ene-reduction of trans-2-hexenal to n-hexanal using NADPH but not NADH. FUB7 then acts as a PLP-dependent enzyme catalyzing C-C bond formation to convert n-hexanal into tetrahydrofusaric acid in the presence of O-acetyl-L-homoserine (OAH) produced by FUB5. The product of FUB7 is epimerized at C-5, presumably through facile tautomerization between the imine tautomer and the enamine tautomer. Finally, FUB9 is an FMN-dependent oxidase catalyzing dehydrogenative aromatization of the enamine tautomer of tetrahydrofusaric acid to yield fusaric acid (By similarity).
  Evidence for the pathway: experimental (PMID:25372119)
Member: Sulfhydrylase FUB7, gene FUB7, UniProt W7MS09, EC 2.5.1.-
  Cofactors: pyridoxal 5'-phosphate
  Function: Sulfhydrylase; part of the gene cluster that mediates the biosynthesis of fusaric acid, a mycotoxin with low to moderate toxicity to animals and humans, but with high phytotoxic properties (PubMed:25372119). Within the pathway, FUB7 acts as a PLP-dependent enzyme catalyzing C-C bond formation and converts n-hexanal into tetrahydrofusaric acid in the presence of O-acetyl-L-homoserine (OAH) produced by FUB5. FUB7 first generates a vinylglycine intermediate (ketimine form) from OAH, which then undergoes conjugate addition by attack from the enolate tautomer of n-hexanal to give an enamine adduct. Protonation at C-beta (where deuterium is incorporated) followed by quinonoid formation and protonation at C-alpha (where the second deuterium is incorporated) yields the final external aldimine adduct. Offloading the product and regeneration of the internal aldimine set the enzyme ready for another catalytic cycle. Released (2S)-2-amino-5-formylnonanoic acid can undergo intramolecular cyclization and dehydration to afford tetrahydrofusaric acid. O-Succinyl-L-homoserine can also serve as the amino acid donor, albeit with much lower efficiency. Other O-substituted homoserines or S-substituted homocysteines/methionines are not substrates for FUB7 (By similarity). L-aspartate is suggested as fusaric acid amino acid precursor that is activated and further processed to O-acetyl-L-homoserine (OAH) by cluster enzymes aspartate kinase FUB3 and homoserine O-acetyltransferase FUB5, as well as enzymes of the primary metabolism. On the other hand, the polyketide synthase (PKS) FUB1 generates the triketide trans-2-hexenoic acid which is released by the hydrolase FUB4 and reduced by FUB8 to yield trans-2-hexenal. FUB6 acts as a strict ene-reductase that catalyzes ene-reduction of trans-2-hexenal to n-hexanal using NADPH but not NADH. FUB7 then acts as a PLP-dependent enzyme catalyzing C-C bond formation to convert n-hexanal into tetrahydrofusaric acid in the presence of O-acetyl-L-homoserine (OAH) produced by FUB5. The product of FUB7 is epimerized at C-5, presumably through facile tautomerization between the imine tautomer and the enamine tautomer. Finally, FUB9 is an FMN-dependent oxidase catalyzing dehydrogenative aromatization of the enamine tautomer of tetrahydrofusaric acid to yield fusaric acid (By similarity).
  Evidence for the pathway: experimental (PMID:25372119)
Member: Adenylate-forming reductase FUB8, gene FUB8, UniProt W7N2C1, EC 1.2.1.-
  Function: Non-canonical non-ribosomal peptide synthetase; part of the gene cluster that mediates the biosynthesis of fusaric acid, a mycotoxin with low to moderate toxicity to animals and humans, but with high phytotoxic properties (PubMed:25372119). Within the pathway, FUB8 catalyzes the reduction of the triketide precursor trans-2-hexenoic acid synthesized by FUB1 and FUB4. FUB8 is shown to be highly specific to trans-2-hexenoic acid in terms of both chain length and functional groups. Reduction of the saturated substrate analog n-hexanoic acid is 10-fold slower, and neither the 2-carbon shorter crotonoic acid or the 2-carbon longer trans-2-octenoic acid is a good substrate for FUB8 (By similarity). L-aspartate is suggested as fusaric acid amino acid precursor that is activated and further processed to O-acetyl-L-homoserine (OAH) by cluster enzymes aspartate kinase FUB3 and homoserine O-acetyltransferase FUB5, as well as enzymes of the primary metabolism. On the other hand, the polyketide synthase (PKS) FUB1 generates the triketide trans-2-hexenoic acid which is released by the hydrolase FUB4 and reduced by FUB8 to yield trans-2-hexenal. FUB6 acts as a strict ene-reductase that catalyzes ene-reduction of trans-2-hexenal to n-hexanal using NADPH but not NADH. FUB7 then acts as a PLP-dependent enzyme catalyzing C-C bond formation to convert n-hexanal into tetrahydrofusaric acid in the presence of O-acetyl-L-homoserine (OAH) produced by FUB5. The product of FUB7 is epimerized at C-5, presumably through facile tautomerization between the imine tautomer and the enamine tautomer. Finally, FUB9 is an FMN-dependent oxidase catalyzing dehydrogenative aromatization of the enamine tautomer of tetrahydrofusaric acid to yield fusaric acid (By similarity).
  Evidence for the pathway: experimental (PMID:25372119)
Member: Oxidase FUB9, gene FUB9, UniProt W7NCP1, EC 1.-.-.-
  Cofactors: FMN
  Function: Oxidase; part of the gene cluster that mediates the biosynthesis of fusaric acid, a mycotoxin with low to moderate toxicity to animals and humans, but with high phytotoxic properties (PubMed:25372119). FUB9 is an FMN-dependent oxidase catalyzing dehydrogenative aromatization of the enamine tautomer of tetrahydrofusaric acid to yield fusaric acid. Neither 2-cyclohexene-1-carboxylate (2-CHA), nor 3-cyclohexene-1-carboxylate (3-CHA) are substrates for FUB9 (By similarity). L-aspartate is suggested as fusaric acid amino acid precursor that is activated and further processed to O-acetyl-L-homoserine (OAH) by cluster enzymes aspartate kinase FUB3 and homoserine O-acetyltransferase FUB5, as well as enzymes of the primary metabolism. On the other hand, the polyketide synthase (PKS) FUB1 generates the triketide trans-2-hexenoic acid which is released by the hydrolase FUB4 and reduced by FUB8 to yield trans-2-hexenal. FUB6 acts as a strict ene-reductase that catalyzes ene-reduction of trans-2-hexenal to n-hexanal using NADPH but not NADH. FUB7 then acts as a PLP-dependent enzyme catalyzing C-C bond formation to convert n-hexanal into tetrahydrofusaric acid in the presence of O-acetyl-L-homoserine (OAH) produced by FUB5. The product of FUB7 is epimerized at C-5, presumably through facile tautomerization between the imine tautomer and the enamine tautomer. Finally, FUB9 is an FMN-dependent oxidase catalyzing dehydrogenative aromatization of the enamine tautomer of tetrahydrofusaric acid to yield fusaric acid (By similarity).
  Evidence for the pathway: experimental (PMID:25372119)
Member: Highly reducing polyketide synthase FUM1, gene FUM1, UniProt W7LKX1, EC 2.3.1.-
  Function: Highly reducing polyketide synthase; part of the gene cluster that mediates the biosynthesis of fumonisins B1 (FB1), B2 (FB2), B3 (FB3), and B4 (FB4), which are carcinogenic mycotoxins (PubMed:10413619, PubMed:12423021, PubMed:12620260, PubMed:15137825). The biosynthesis starts with the FUM1-catalyzed carbon chain assembly from one molecule of acetyl-CoA, eight molecules of malonyl-CoA, and two molecules of methionine (in S-adenosyl form) (PubMed:10413619, PubMed:12423021, PubMed:12620260, PubMed:15137825). The C18 polyketide chain is released from the enzyme by a nucleophilic attack of a carbanion, which is derived from R-carbon of alanine by decarboxylation, on the carbonyl carbon of polyketide acyl chain. This step is catalyzed by the pyridoxal 5'-phosphate-dependent aminoacyl transferase FUM8. The resultant 3-keto intermediate is then stereospecifically reduced to a 3-hydroxyl product by reductase FUM13. Subsequent oxidations at C-10 by the cytochrome P450 monooxygenase FUM2, C-14 and C-15 by FUM6, FUM12 or FUM15, tricarballylic esterification of the hydroxyl groups on C-14 and C-15 by acyltransferase FUM14, and C-5 hydroxylation by 2-keto-glutarate-dependent dioxygenase FUM3 furnish the biosynthesis of fumonisins. The tricarballylic moieties are most likely derived from the citric acid cycle, and their addition to the carbon backbone may involve FUM7, FUM10, FUM11 and FUM14 (Probable).
  Evidence for the pathway: experimental (PMID:10413619, PMID:12423021, PMID:12620260, PMID:15137825)
Member: Acyl-CoA synthetase FUM10, gene FUM10, UniProt Q8J2R0, EC 6.2.1.-
  Function: Acyl-CoA synthetase; part of the gene cluster that mediates the biosynthesis of fumonisins B1 (FB1), B2 (FB2), B3 (FB3), and B4 (FB4), which are carcinogenic mycotoxins (PubMed:12620260, PubMed:17147424). Within the pathway, FUM10 is involved the addition of the tricarballylic moieties to the carbon backbone. FUM10 catalyzes the CoA activation of citrate to form tricarballylic acid (PubMed:17147424). The biosynthesis starts with the FUM1-catalyzed carbon chain assembly from one molecule of acetyl-CoA, eight molecules of malonyl-CoA, and two molecules of methionine (in S-adenosyl form). The C18 polyketide chain is released from the enzyme by a nucleophilic attack of a carbanion, which is derived from R-carbon of alanine by decarboxylation, on the carbonyl carbon of polyketide acyl chain. This step is catalyzed by the pyridoxal 5'-phosphate-dependent aminoacyl transferase FUM8. The resultant 3-keto intermediate is then stereospecifically reduced to a 3-hydroxyl product by reductase FUM13. Subsequent oxidations at C-10 by the cytochrome P450 monooxygenase FUM2, C-14 and C-15 by FUM6, FUM12 or FUM15, tricarballylic esterification of the hydroxyl groups on C-14 and C-15 by acyltransferase FUM14, and C-5 hydroxylation by 2-keto-glutarate-dependent dioxygenase FUM3 furnish the biosynthesis of fumonisins. The tricarballylic moieties are most likely derived from the citric acid cycle, and their addition to the carbon backbone may involve FUM7, FUM10, FUM11 and FUM14 (Probable).
  Evidence for the pathway: experimental (PMID:12620260, PMID:17147424)
Member: Tricarboxylate transporter FUM11, gene FUM11, UniProt Q8J2Q9
  Location: Mitochondrion inner membrane; Multi-pass membrane protein
  Function: Tricarboxylate transporter; part of the gene cluster that mediates the biosynthesis of fumonisins B1 (FB1), B2 (FB2), B3 (FB3), and B4 (FB4), which are carcinogenic mycotoxins (PubMed:12620260, PubMed:17147424). Within the pathway, FUM11 is involved the addition of the tricarballylic moieties to the carbon backbone. FUM11 makes a tricarboxylic acid precursor available for fumonisin biosynthesis via its export from the mitochondria (PubMed:17147424). The biosynthesis starts with the FUM1-catalyzed carbon chain assembly from one molecule of acetyl-CoA, eight molecules of malonyl-CoA, and two molecules of methionine (in S-adenosyl form). The C18 polyketide chain is released from the enzyme by a nucleophilic attack of a carbanion, which is derived from R-carbon of alanine by decarboxylation, on the carbonyl carbon of polyketide acyl chain. This step is catalyzed by the pyridoxal 5'-phosphate-dependent aminoacyl transferase FUM8. The resultant 3-keto intermediate is then stereospecifically reduced to a 3-hydroxyl product by reductase FUM13. Subsequent oxidations at C-10 by the cytochrome P450 monooxygenase FUM2, C-14 and C-15 by FUM6, FUM12 or FUM15, tricarballylic esterification of the hydroxyl groups on C-14 and C-15 by acyltransferase FUM14, and C-5 hydroxylation by 2-keto-glutarate-dependent dioxygenase FUM3 furnish the biosynthesis of fumonisins. The tricarballylic moieties are most likely derived from the citric acid cycle, and their addition to the carbon backbone may involve FUM7, FUM10, FUM11 and FUM14 (Probable).
  Evidence for the pathway: experimental (PMID:12620260, PMID:17147424)
Member: NAD-dependent epimerase/dehydratase FUM13, gene FUM13, UniProt W7LL82, EC 1.1.1.-
  Function: NAD-dependent epimerase/dehydratase; part of the gene cluster that mediates the biosynthesis of fumonisins B1 (FB1), B2 (FB2), B3 (FB3), and B4 (FB4), which are carcinogenic mycotoxins (PubMed:12620260, PubMed:12720383, PubMed:15969533). Within the pathway, FUM13 stereospecifically reduces the intermediate 3-keto intermediate 2-amino-3-oxo-12,16-dimethylicosane to the 3-hydroxyl product 2-amino-3-hydroxy-12,16-dimethylicosane (PubMed:12720383, PubMed:15969533). The biosynthesis starts with the FUM1-catalyzed carbon chain assembly from one molecule of acetyl-CoA, eight molecules of malonyl-CoA, and two molecules of methionine (in S-adenosyl form). The C18 polyketide chain is released from the enzyme by a nucleophilic attack of a carbanion, which is derived from R-carbon of alanine by decarboxylation, on the carbonyl carbon of polyketide acyl chain. This step is catalyzed by the pyridoxal 5'-phosphate-dependent aminoacyl transferase FUM8. The resultant 3-keto intermediate is then stereospecifically reduced to a 3-hydroxyl product by reductase FUM13. Subsequent oxidations at C-10 by the cytochrome P450 monooxygenase FUM2, C-14 and C-15 by FUM6, FUM12 or FUM15, tricarballylic esterification of the hydroxyl groups on C-14 and C-15 by acyltransferase FUM14, and C-5 hydroxylation by 2-keto-glutarate-dependent dioxygenase FUM3 furnish the biosynthesis of fumonisins. The tricarballylic moieties are most likely derived from the citric acid cycle, and their addition to the carbon backbone may involve FUM7, FUM10, FUM11 and FUM14 (Probable).
  Evidence for the pathway: experimental (PMID:12620260, PMID:12720383, PMID:15969533)
Member: Nonribosomal peptide synthetase 8, gene FUM14, UniProt Q8J2Q6, EC 6.3.2.-
  Function: Nonribosomal peptide synthetase; part of the gene cluster that mediates the biosynthesis of fumonisins B1 (FB1), B2 (FB2), B3 (FB3), and B4 (FB4), which are carcinogenic mycotoxins (PubMed:12620260, PubMed:16489749, PubMed:17147424). Within the pathway FUM14 catalyzes esterification of CoA-activated tricarballylic acid to the C-14 and C-15 hydroxyls of the fumonisin backbone (PubMed:16489749, PubMed:17147424). The biosynthesis starts with the FUM1-catalyzed carbon chain assembly from one molecule of acetyl-CoA, eight molecules of malonyl-CoA, and two molecules of methionine (in S-adenosyl form). The C18 polyketide chain is released from the enzyme by a nucleophilic attack of a carbanion, which is derived from R-carbon of alanine by decarboxylation, on the carbonyl carbon of polyketide acyl chain. This step is catalyzed by the pyridoxal 5'-phosphate-dependent aminoacyl transferase FUM8. The resultant 3-keto intermediate is then stereospecifically reduced to a 3-hydroxyl product by reductase FUM13. Subsequent oxidations at C-10 by the cytochrome P450 monooxygenase FUM2, C-14 and C-15 by FUM6, FUM12 or FUM15, tricarballylic esterification of the hydroxyl groups on C-14 and C-15 by acyltransferase FUM14, and C-5 hydroxylation by 2-keto-glutarate-dependent dioxygenase FUM3 furnish the biosynthesis of fumonisins. The tricarballylic moieties are most likely derived from the citric acid cycle, and their addition to the carbon backbone may involve FUM7, FUM10, FUM11 and FUM14 (Probable).
  Evidence for the pathway: experimental (PMID:12620260, PMID:16489749, PMID:17147424)

Pathway: Mycotoxin biosynthesis in Gibberella moniliformis (strain M3125 / FGSC 7600) (Maize ear and stalk rot fungus) (Fusarium verticillioides). (part 1 of 2)
